MNXR158405: HMR 1283

Reaction: 6,7-dihydro-12-epi-LTB4 (MNXM38446) [side 1] = 6,7-dihydro-12-epi-LTB4 (MNXM38446) [side 2]
Mass and charge balanced. Transport between compartments.

The same reaction in each source database:
- BiGG HMR_1283 (HMR 1283): 10,11-dihydro-12-epi-leukotriene B4 [peroxisome] = 10,11-dihydro-12-epi-leukotriene B4 [cytosol]
- BiGG HMR_1284 (HMR 1284): 10,11-dihydro-12-epi-leukotriene B4 [mitochondrion] = 10,11-dihydro-12-epi-leukotriene B4 [cytosol]
